hsa-miR-6769b-3p
Mus musculus, miRTarBase

Content: experimentally tested microRNA to target interactions; genes are those of the organism named

Weak evidence from HITS-CLIP聽, PMID 24038734 (1):
Klf6
